# Mucins
Organism: Homo sapiens
Source: HGNC, mainclass

Members (20):
1. EMCN, MUC1, MUC12, MUC13, MUC15, MUC16, MUC17, MUC19, MUC2, MUC20, MUC21, MUC22, MUC3A, MUC3B, MUC4, MUC5AC, MUC5B, MUC6, MUC7, OVGP1